A KEGG ortholog group

Reactions catalysed
Guanidinoproclavaminic acid + H2O <=> Proclavaminic acid + Urea (R05357)

Pathways
Clavulanic acid biosynthesis (map00331)
Metabolic pathways (map01100)
Biosynthesis of secondary metabolites (map01110)

Modules
Clavaminate biosynthesis, arginine + glyceraldehyde-3P => clavaminate (M00674)

Functional classification
Enzymes > 3. Hydrolases > 3.5  Acting on carbon-nitrogen bonds, other than peptide bonds > 3.5.3  In linear amidines > 3.5.3.22  this ortholog

Name of this ortholog: proclavaminate amidinohydrolase
KEGG ortholog K12676
Symbol: pah
EC: 3.5.3.22

Cross-references
GO: 0033972

References
Hodgson JE et al. Clavulanic acid biosynthesis in Streptomyces clavuligerus: gene cloning and characterization. Gene 166:49-55 (1995) PMID:8529893
Wu TK et al. Identification, cloning, sequencing, and overexpression of the gene encoding proclavaminate amidino hydrolase and characterization of protein function in clavulanic acid biosynthesis. J Bacteriol 177:3714-20 (1995) PMID:7601835
